MNXR137168: Aureobasidin A resistance protein

Reaction: Ceramide II + 1-Phosphatidyl-myo-inositol = inositol-phosphoryl-P-ceramide
Not balanced or not checked.
Compounds:
- Ceramide II (MNXM729911; seedM:cpd08927), C19H38NO4*, charge 0, SMILES [*]C(=O)N[C@@H](CO)[C@H](O)[C@H](O)CCCCCCCCCCCCCC
- 1-Phosphatidyl-myo-inositol (MNXM730340; seedM:cpd11822)
- inositol-phosphoryl-P-ceramide (MNXM7448; seedM:cpd16812)

The same reaction in each source database:
- ModelSEED rxn12859 (Aureobasidin A resistance protein; AUR1_2): Ceramide II + 1-Phosphatidyl-myo-inositol = inositol-phosphoryl-P-ceramide
